Interaction network and co-expression analyses of Group A PP2Cs after osmotic treatments in BX (a) and FJ (b) and related genes in Arabidopsis
The core regulatory network of the abscisic acid pathway in banana: genome-wide identification and expression analyses during development, ripening, and abiotic stress. Wei Hu, et al. BMC Plant Biol. 2017;17:145. PMC5576091, F11

Interaction network and co-expression analyses of Group A PP2Cs after osmotic treatments in BX (a) and FJ (b) and related genes in Arabidopsis. The genes marked with red show upregulation (Log2 based fold change >1). The genes marked with green show downregulation (Log2 based fold change < −1)

Text mining of the figure suggests these Homo sapiens genes: PPM1A, SLTM, SPINT2, ABI2, ABI1, RPN1
